Organism: Gallus gallus
Assembly: Heterotrimer

Components:
1. COL1A1 (Collagen alpha-1(I) chain, UniProt P02457), 2 copies
2. COL1A2 (Collagen alpha-2(I) chain, UniProt P02467), 1 copy

Evidence: biological system reconstruction evidence based on inference from background scientific knowledge used in manual assertion (ECO:0005547)
References: PMID 1916105, PMID 17876790, PMID 29853175

Complex: Collagen type I trimer
Complex Portal accession: CPX-3102
Also called: Type I collagen

Form the fibrils of tendon, ligaments and bones, also present in skin. In bones the fibrils are mineralized with calcium hydroxyapatite.

Properties: Triple-helices consisting of about 1000 amino acids per chain forming a coiled coil structure. Each polypeptide forms a left-handed helix in which every third residue, glycine, comes into the center of the superhelix. Propeptides (telopeptides) at both ends of the molecular precursor undergo highly complex fibrillogenesis.

Gene Ontology: extracellular matrix structural constituent (GO:0005201); collagen type I trimer (GO:0005584); collagen fibril organization (GO:0030199)